CFL2 (Homo sapiens): relations recorded in Comparative Toxicogenomics Database
This database curates links between chemicals and genes. Its gene-to-gene pairs are inferred by rule, often only because both genes are linked to the same chemical, so the cited papers may not show a direct effect.

CFL2 has its expression controlled by INS [PMID 28628672]; NOG [PMID 27188386].
CFL2 is affected by 3-isobutyl-1-methyl-7H-xanthine [PMID 28628672]; 4,4'-sulfonyldiphenol [PMID 28628672]; CGP 52608 [PMID 28238834]; FR900359 [PMID 37730182]; aflatoxin B1 [PMID 27153756]; aflatoxin M1 [PMID 30928695]; aristolochic acid A [PMID 33212167]; atrazine [PMID 22378314]; benzo[a]pyrene diol epoxide I [PMID 26238291]; bisphenol A [PMID 31629898, 37567409]; bisphenol F [PMID 28628672]; cadmium dichloride [PMID 24527689]; caffeine [PMID 35688186]; carbamazepine [PMID 25979313]; coumarin [PMID 35688186]; dexamethasone [PMID 28628672]; dorsomorphin [PMID 27188386]; doxorubicin [PMID 29803840]; ethyl methanesulfonate [PMID 23649840]; fenpyroximate [PMID 33512557]; formaldehyde [PMID 20655997]; indometacin [PMID 28628672]; ivermectin [PMID 32959892]; methotrexate [PMID 21678067]; methyl methanesulfonate [PMID 23649840].
CFL2 is affected by methylmercury chloride [PMID 28001369]; nickel atom [PMID 23195993]; ozone [PMID 35430440]; paracetamol [PMID 21420995]; perfluorooctanoic acid [PMID 26879310]; phenol red [PMID 31629898]; picoxystrobin [PMID 33512557]; protein kinase inhibitor [PMID 28003376]; quercetin [PMID 35688186]; selenomethionine [PMID 18444160]; trichostatin A [PMID 15901671, 26272509, 27188386]; valproic acid [PMID 25979313, 29154799]; vorinostat [PMID 27188386].
CFL2 is in a complex with RORA.